(3beta,9beta)-4alpha-demethyl-4alpha-methylhydroxy-9,19-cyclolanost-3-ol (cpd46800) in ModelSEED biochemistry

formula C30H52O2, charge 0, mass 444.74; SMILES CC(C)CCC[C@@H](C)[C@H]1CC[C@@]2(C)[C@@H]3CC[C@H]4[C@](C)(CO)[C@@H](O)CC[C@@]45C[C@@]35CC[C@]12C; InChIKey HWVWXEOIUCFPQJ-BPYUMQNDSA-N

MetaCyc CPD-22761

Formed in:
- O2 + 2 H+ + 24(25)-dihydrocycloartenol + 2 FERROCYTOCHROME-B5 <=> H2O + 2 FERRICYTOCHROME-B5 + (3beta,9beta)-4alpha-demethyl-4alpha-methylhydroxy-9,19-cyclolanost-3-ol (rxn59834)
Consumed in:
- O2 + 2 H+ + 2 FERROCYTOCHROME-B5 + (3beta,9beta)-4alpha-demethyl-4alpha-methylhydroxy-9,19-cyclolanost-3-ol <=> 2 H2O + 2 FERRICYTOCHROME-B5 + (3beta,9beta)-4alpha-demethyl-4alpha-formyl-9,19-cyclolanost-3-ol (rxn60599)